# RHBDF2
Organism: Homo sapiens

Complexes listed under this subunit:
1. ADAM17 x2, RHBDF2 [PDB; PDB:9o58, PDB:8snm, PDB:8sno, PDB:8snl, PDB:8snn]